MNXR161033: Phospholipase A2(C18:2,C18:2)

Reaction: Lysophosphatidyl ethanolamine(plasmodium,C18:2) (MNXM1093308) + (9Z,12Z)-octadecadienoate (MNXM1108069) = Phosphatidyl ethanolamine(plasmodium,C18:2,C18:2) (MNXM1093927) + H2O (WATER)
Not balanced or not checked.
Compounds:
- Lysophosphatidyl ethanolamine(plasmodium,C18:2) (MNXM1093308; biggM:lpe_pf_18_2)
- (9Z,12Z)-octadecadienoate (MNXM1108069; chebi:30245), C18H31O2, charge -1, SMILES CCCCC/C=C\C/C=C\CCCCCCCC(=O)[O-]
- Phosphatidyl ethanolamine(plasmodium,C18:2,C18:2) (MNXM1093927; biggM:pe_pf_18_2_18_2)
- H2O (WATER; mnx:WATER), H2O, charge 0, SMILES [H]O[H]

The same reaction in each source database:
- BiGG PLA2_1_18_2_18_2 (Phospholipase A2(C18:2,C18:2)): H+ + Linoleic acid (all cis C18:2) n-6 + Lysophosphatidyl ethanolamine(plasmodium,C18:2) = H2O H2O + Phosphatidyl ethanolamine(plasmodium,C18:2,C18:2)
